MNXR164230: reaction in the MetaNetX namespace

Reaction: all-trans-neoxanthin + a reduced two electron carrier = 7,8-dihydroneoxanthin + Acceptor
Not balanced or not checked.
EC numbers: 1.3.99

The same reaction in each source database:
- MetaCyc RXN-19203: trans-neoxanthin + a reduced two electron carrier => 7,8-dihydroneoxanthin + an oxidized electron carrier
- ModelSEED rxn41617: trans-neoxanthin + Donor-H2 = Acceptor + 7,8-dihydro-neoxanthin
